tetrabutylammonium
Spodoptera littoralis, Comparative Toxicogenomics Database, MeSH C009405

Effects on cell and tissue processes:
- tetrabutylammonium inhibits the reaction [alpha-xenorhabdolysin, Xenorhabdus nematophila results in increased positive regulation of cytolysis], in Hemocytes (PMID 12441337)
